Causal activity model. Organism: Danio rerio.

1. activity of her4.1 [PMID 27027936]
   is causally upstream of or within step 2 (cell fate specification) [PMID 27027936]
2. cell fate specification
   part of: adenohypophysis development [PMID 27027936]
   results in specification of: prolactin secreting cell [PMID 27027936]
3. activity of hey1 [PMID 27027936]
   is causally upstream of or within step 4 (cell fate specification) [PMID 27027936]
4. cell fate specification
   part of: adenohypophysis development [PMID 27027936]
   results in specification of: somatotropin secreting cell [PMID 27027936]
5. activity of her4.1 [PMID 27027936]
   is causally upstream of or within step 6 (cell fate specification) [PMID 27027936]
6. cell fate specification
   part of: adenohypophysis development [PMID 27027936]
   results in specification of: adrenocorticotropic hormone secreting cell [PMID 27027936]
7. activity of her4.1 [PMID 27027936]
   is causally upstream of or within step 8 (cell fate specification) [PMID 27027936]
8. cell fate specification
   part of: adenohypophysis development [PMID 27027936]
   results in specification of: somatotropin secreting cell [PMID 27027936]

Gene products: her4.1, hey1

Model: ZDB-PUB-160401-16